Pathway: pyruvate fermentation to lactate
Organism: Petromyzon marinus (Sea lamprey)

Class: Fermentation

Sub-pathway: (S)-lactate from pyruvate
Step 1 of 1: L-lactate dehydrogenase, UniProt P33571, EC 1.1.1.27
  (S)-lactate + NAD(+) = pyruvate + NADH + H(+) [RHEA:23444]
  Location: Cytoplasm
